# African swine fever virus helicase
KEGG ortholog K26857

## Functional classification
  KEGG Orthology (KO) > Not Included in Pathway or Brite > Unclassified: genetic information processing > Viral proteins
